Phospholipid metabolism in Methanothermobacter thermautotrophicus (strain ATCC 29096 / DSM 1053 / JCM 10044 / NBRC 100330 / Delta H) (Methanobacterium thermoautotrophicum)

Class: Lipid metabolism

Member: Archaetidylinositol phosphate synthase, gene MTH_1691, UniProt O27726, EC 2.7.8.39
  CDP-2,3-bis-O-(phytanyl)-sn-glycerol + 1D-myo-inositol 3-phosphate = saturated 1-archaetidyl-1D-myo-inositol 3-phosphate + CMP + H(+) [RHEA:36823] PMID:19740749
  Cofactors: Mn(2+), Mg(2+)
  Location: Cell membrane; Multi-pass membrane protein
  Function: Catalyzes the formation of archaetidylinositol phosphate (AIP) from CDP-archaeol (CDP-ArOH or CDP-2,3-bis-(O-phytanyl)-sn-glycerol) and 1L-myo-inositol 1-phosphate (IP or 1D-myo-inositol 3-phosphate). AIP is a precursor of archaetidyl-myo-inositol (AI), an ether-type inositol phospholipid ubiquitously distributed in archaea membranes and essential for glycolipid biosynthesis in archaea.
  Evidence for the pathway: curator inference (PMID:19740749)
